MNXR132672: 6-phosphofructokinase

Reaction: UTP (MNXM1101474) + keto-D-fructose 6-phosphate (MNXM89629) = UDP (MNXM1102128) + beta-D-fructose 1,6-bisphosphate (MNXM1364229) + H(+) (MNXM1)
Mass and charge balanced.
Compounds:
- UTP (MNXM1101474; chebi:46398), C9H11N2O15P3, charge -4, SMILES O=C1C=CN([C@@H]2O[C@H](COP(=O)([O-])OP(=O)([O-])OP(=O)([O-])[O-])[C@@H](O)[C@H]2O)C(=O)N1
- keto-D-fructose 6-phosphate (MNXM89629; chebi:57579), C6H11O9P, charge -2, SMILES O=C(CO)[C@@H](O)[C@H](O)[C@H](O)COP(=O)([O-])[O-]
- UDP (MNXM1102128; chebi:58223), C9H11N2O12P2, charge -3, SMILES O=C1C=CN([C@@H]2O[C@H](COP(=O)([O-])OP(=O)([O-])[O-])[C@@H](O)[C@H]2O)C(=O)N1
- beta-D-fructose 1,6-bisphosphate (MNXM1364229; chebi:32966), C6H10O12P2, charge -4, SMILES O=P([O-])([O-])OC[C@H]1O[C@](O)(COP(=O)([O-])[O-])[C@@H](O)[C@@H]1O
- H(+) (MNXM1; mnx:PROTON), H, charge 1, SMILES [H+]
EC numbers: 2.7.1.11 (6-phosphofructokinase)

The same reaction in each source database:
- SABIO-RK 22: UTP + D-Fructose 6-phosphate = UDP + D-Fructose 1,6-bisphosphate
- VMH r0191: UTP + D-Fructose 6-phosphate => h + UDP + D-Fructose 1,6-bisphosphate
